E3040 glucuronide (cpd08412) in ModelSEED biochemistry

formula C22H24N3O7S, charge -1, mass 474.0; SMILES CNc1nc2c(Cc3cccnc3)c(C)c(O[C@@H]3O[C@H](C(=O)[O-])[C@@H](O)[C@H](O)[C@H]3O)c(C)c2s1; InChIKey RJBKVKVYNJTHJS-DQSYDGHTSA-M

Synonyms: 5,7-dimethyl-2-(methylamino)-4-(pyridin-3-ylmethyl)-1,3-benzothiazol-6-yl beta-D-glucopyranosiduronate; 5,7-dimethyl-2-methylamino-4-(3-pyridylmethyl)-1,3-benzothiazol-6-yl beta-D-glucuronate; E3040 glucuronate

KEGG C11595; ChEBI 144584

Formed in:
- H2O [inside] + ATP [inside] + E3040 glucuronide [inside] => ADP [inside] + Phosphate [inside] + H+ [inside] + E3040 glucuronide [outside] (rxn55042)